ankhd1 (ZFIN:ZDB-GENE-090421-1)
GO-CAM causal activity model. Organism: Danio rerio.

Annotated activities:
- ankhd1 acts causally upstream of or within heart contraction [mutant phenotype: PMID 19064678]